Megalomicin A <=> Megalomicin B
KEGG reaction R06503

[Equation]
Megalomicin A <=> Megalomicin B

[Compounds]
* Megalomicin A (C11985, C44H80N2O15)
* Megalomicin B (C11986, C46H82N2O16)

[Substrate-product pairs]
* Megalomicin A / Megalomicin B (RC00055)

[Pathways]
* Biosynthesis of 12-, 14- and 16-membered macrolides (map00522)
* Biosynthesis of secondary metabolites (map01110)

[Orthologs]
* mycarose O-acyltransferase (megY, K15999)

[Comment]
* mycarose O-acyltransferase,MegY
